Organism: Cereibacter sphaeroides (strain ATCC 17023 / DSM 158 / JCM 6121 / CCUG 31486 / LMG 2827 / NBRC 12203 / NCIMB 8253 / ATH 2.4.1.) (Rhodobacter sphaeroides)

Sub-pathway: isopentenyl diphosphate from 1-deoxy-D-xylulose 5-phosphate
Step 1 of 6: 1-deoxy-D-xylulose 5-phosphate reductoisomerase, gene dxr (RHOS4_12950), UniProt Q3J2X1, EC 1.1.1.267
  1-deoxy-D-xylulose 5-phosphate + NADPH + H(+) => 2-C-methyl-D-erythritol 4-phosphate + NADP(+) [RHEA:13717]
  Cofactors: Mg(2+), Mn(2+)
  Evidence for the pathway: by sequence model
Step 2 of 6: 2-C-methyl-D-erythritol 4-phosphate cytidylyltransferase, gene ispD (RHOS4_14070), UniProt Q3J2K9, EC 2.7.7.60
  2-C-methyl-D-erythritol 4-phosphate + CTP + H(+) = 4-CDP-2-C-methyl-D-erythritol + diphosphate [RHEA:13429]
  Evidence for the pathway: by sequence model
Step 3 of 6: 4-diphosphocytidyl-2-C-methyl-D-erythritol kinase, gene ispE (RHOS4_03590), UniProt Q3J5K7, EC 2.7.1.148
  4-CDP-2-C-methyl-D-erythritol + ATP = 4-CDP-2-C-methyl-D-erythritol 2-phosphate + ADP + H(+) [RHEA:18437]
  Function: Catalyzes the phosphorylation of the position 2 hydroxy group of 4-diphosphocytidyl-2C-methyl-D-erythritol.
  Evidence for the pathway: by sequence model
Step 4 of 6: 2-C-methyl-D-erythritol 2,4-cyclodiphosphate synthase, gene ispF (RHOS4_14080), UniProt Q3J2K8, EC 4.6.1.12
  4-CDP-2-C-methyl-D-erythritol 2-phosphate = 2-C-methyl-D-erythritol 2,4-cyclic diphosphate + CMP [RHEA:23864]
  Cofactors: a divalent metal cation
  Evidence for the pathway: by sequence model
Step 6 of 6: 4-hydroxy-3-methylbut-2-enyl diphosphate reductase, gene ispH (RHOS4_02460), UniProt Q3J5X0, EC 1.17.7.4
  isopentenyl diphosphate + 2 oxidized [2Fe-2S]-[ferredoxin] + H2O = (2E)-4-hydroxy-3-methylbut-2-enyl diphosphate + 2 reduced [2Fe-2S]-[ferredoxin] + 2 H(+) [RHEA:24488]
  dimethylallyl diphosphate + 2 oxidized [2Fe-2S]-[ferredoxin] + H2O = (2E)-4-hydroxy-3-methylbut-2-enyl diphosphate + 2 reduced [2Fe-2S]-[ferredoxin] + 2 H(+) [RHEA:24825]
  Cofactors: [4Fe-4S] cluster
  Evidence for the pathway: by sequence model

Pathway: isopentenyl diphosphate biosynthesis via DXP pathway (isoprenoid biosynthesis) in Cereibacter sphaeroides (strain ATCC 17023 / DSM 158 / JCM 6121 / CCUG 31486 / LMG 2827 / NBRC 12203 / NCIMB 8253 / ATH 2.4.1.) (Rhodobacter sphaeroides).
